MNXR166253: [pyruvate dehydrogenase (acetyl-transferring)] kinase

Reaction: L-seryl-[pyruvate dehydrogenase E1 alpha subunit] + ATP = O-phospho-L-seryl-[pyruvate dehydrogenase E1 alpha subunit] + ADP
Not balanced or not checked.
EC numbers: 2.7.11.2 ([pyruvate dehydrogenase (acetyl-transferring)] kinase)

The same reaction in each source database:
- Rhea 23052: L-seryl-[pyruvate dehydrogenase E1 alpha subunit] + ATP = O-phospho-L-seryl-[pyruvate dehydrogenase E1 alpha subunit] + ADP + H(+)
